Reaction: CDP-choline + Diacylglycerol (homo sapiens) = CMP + phosphatidylcholine(1+)
Not balanced or not checked.
Compounds:
- CDP-choline (MNXM1103046; chebi:58779), C14H25N4O11P2, charge -1, SMILES C[N+](C)(C)CCOP(=O)([O-])OP(=O)([O-])OC[C@H]1O[C@@H](N2C=CC(N)=NC2=O)[C@H](O)[C@@H]1O
- Diacylglycerol (homo sapiens) (MNXM738565; biggM:dag_hs), C47H68O5, charge 0, SMILES CCC=CC/C=C\C/C=C\C/C=C\C/C=C\CC=CCCC(=O)OC[C@H](CO)OC(=O)CC/C=C\C/C=C\C/C=C\C/C=C\C/C=C\C/C=C\CC
- CMP (MNXM1103302; chebi:60377), C9H12N3O8P, charge -2, SMILES NC1=NC(=O)N([C@@H]2O[C@H](COP(=O)([O-])[O-])[C@@H](O)[C@H]2O)C=C1
- phosphatidylcholine(1+) (MNXM726687; chebi:49183), C10H19NO8P*2, charge 1, SMILES [*]C(=O)OCC(COP(=O)(O)OCC[N+](C)(C)C)OC([*])=O

The same reaction in each source database:
- BiGG: CMP C9H12N3O8P + H+ + Phosphatidylcholine (homo sapiens) = CDPcholine C14H25N4O11P2 + Diacylglycerol (homo sapiens)

Names: Choline phosphotransferase

Source identifiers: BiGG CEPTC
MetaNetX MNXR96592
